Kinetic measurements of one enzymatic reaction
Homo sapiens: With NAD(+) or NADP(+) as acceptor (EC 1.1.1).
  - forward direction; rate law Michaelis-Menten; recombinant; pH 7.4, 37 °C; concentration(NADPH) 0.002 M, kcat 0.0006667 s^-1, kcat/Km(Adriamycin) 2.633 M^-1 s^-1, Vmax/Km(Adriamycin) 6.667e-05 l g^-1 s^-1, concentration(Adriamycin) 1e-06 to 0.00025 M, Vmax 2e-08 mol s^-1 g^-1, Km(Adriamycin) 0.000281 M
Homo sapiens: With NAD(+) or NADP(+) as acceptor (EC 1.1.1), AKR1B10 (O60218). Source: Carbonyl reductase 1 is a predominant doxorubicin reductase in the human liver (PMID 18635746).
  - forward direction; tissue liver; rate law Michaelis-Menten; recombinant; pH 7.4, 37 °C; concentration(Adriamycin) 1e-06 to 0.00025 M, concentration(NADPH) 0.002 M, Vmax 4.667e-08 mol s^-1 g^-1, kcat 0.001667 s^-1, kcat/Km(Adriamycin) 5.4 M^-1 s^-1, Vmax/Km(Adriamycin) 1.5e-10 mol s^-1 g^-1, Km(Adriamycin) 0.000311 M
Homo sapiens: With NAD(+) or NADP(+) as acceptor (EC 1.1.1), AKR1C3 (P42330). Source: Carbonyl reductase 1 is a predominant doxorubicin reductase in the human liver (PMID 18635746).
  - forward direction; rate law Michaelis-Menten; recombinant; pH 7.4, 37 °C; concentration(Adriamycin) 1e-06 to 0.00025 M, Km(Adriamycin) 0.000129 M, Vmax 3.058e-06 mol s^-1 g^-1, concentration(NADPH) 0.002 M, kcat/Km(Adriamycin) 875.2 M^-1 s^-1, kcat 0.1125 s^-1, Vmax/Km(Adriamycin) 0.0237 l g^-1 s^-1
  - forward direction; rate law Inhibition; recombinant; pH 7.4, 37 °C; concentration(Adriamycin) 0.00025 M, Ki(4-Amino-1-tert-butyl-3-(2-hydroxyphenyl)-1H-pyrazolo[3,4-d]pyrimidine) 1.4e-06 M, concentration(NADPH) 0.002 M, concentration(unknown compound) 0.05 mg/ml
Homo sapiens: carbonyl reductase (NADPH) (EC 1.1.1.184). Source: Carbonyl reductase 1 is a predominant doxorubicin reductase in the human liver (PMID 18635746).
  - forward direction; tissue liver; rate law Michaelis-Menten; pH 7.4, 37 °C; Km(Adriamycin) 0.000163 ± 2.1e-05 M, Vmax/Km(Adriamycin) 3.5e-05 l g^-1 s^-1, Vmax 5.617e-09 ± 1.017e-09 mol s^-1 g^-1, concentration(unknown compound) 0.6 mg/ml, concentration(Adriamycin) 1e-06 to 0.00025 M, concentration(NADPH) 0.002 M
  - forward direction; tissue stomach; rate law Michaelis-Menten; pH 7.4, 37 °C; Vmax/Km(Adriamycin) 1e-05 l g^-1 s^-1, concentration(NADPH) 0.002 M, concentration(Adriamycin) 1e-06 to 0.00025 M, concentration(unknown compound) 0.6 mg/ml, Vmax 1.4e-09 ± 3e-10 mol s^-1 g^-1, Km(Adriamycin) 0.000132 ± 1.6e-05 M
  - forward direction; tissue colon; rate law Michaelis-Menten; pH 7.4, 37 °C; Vmax 8.333e-10 ± 2e-10 mol s^-1 g^-1, Km(Adriamycin) 0.00014 ± 9e-06 M, Vmax/Km(Adriamycin) 6.667e-06 l g^-1 s^-1, concentration(NADPH) 0.002 M, concentration(Adriamycin) 1e-06 to 0.00025 M, concentration(unknown compound) 0.6 mg/ml
  - forward direction; tissue kidney; rate law Michaelis-Menten; pH 7.4, 37 °C; concentration(unknown compound) 0.6 mg/ml, concentration(NADPH) 0.002 M, Vmax 2.117e-09 ± 5.833e-10 mol s^-1 g^-1, Vmax/Km(Adriamycin) 1.5e-05 l g^-1 s^-1, concentration(Adriamycin) 1e-06 to 0.00025 M, Km(Adriamycin) 0.000134 ± 1.8e-05 M
  - forward direction; tissue heart; rate law Michaelis-Menten; pH 7.4, 37 °C; concentration(unknown compound) 0.6 mg/ml, concentration(NADPH) 0.002 M, Vmax 9.333e-10 ± 6.667e-11 mol s^-1 g^-1, concentration(Adriamycin) 1e-06 to 0.00025 M, Vmax/Km(Adriamycin) 3.333e-06 l g^-1 s^-1, Km(Adriamycin) 0.000239 ± 1.8e-05 M
  - forward direction; tissue lung; rate law Michaelis-Menten; pH 7.4, 37 °C; concentration(NADPH) 0.002 M, Km(Adriamycin) 0.000231 ± 2e-05 M, Vmax 9.333e-10 ± 2.5e-10 mol s^-1 g^-1, Vmax/Km(Adriamycin) 3.333e-06 l g^-1 s^-1, concentration(unknown compound) 0.6 mg/ml, concentration(Adriamycin) 1e-06 to 0.00025 M
  - forward direction; tissue skeletal muscle; rate law Michaelis-Menten; pH 7.4, 37 °C; Vmax/Km(Adriamycin) 5e-06 l g^-1 s^-1, concentration(Adriamycin) 1e-06 to 0.00025 M, Km(Adriamycin) 0.000244 ± 5.4e-05 M, concentration(NADPH) 0.002 M, Vmax 1.267e-09 ± 1.333e-10 mol s^-1 g^-1
  - forward direction; tissue liver; inhibited by 4-Amino-1-tert-butyl-3-(2-hydroxyphenyl)-1H-pyrazolo[3,4-d]pyrimidine; rate law Inhibition; pH 7.4, 37 °C; Ki(4-Amino-1-tert-butyl-3-(2-hydroxyphenyl)-1H-pyrazolo[3,4-d]pyrimidine) 9.9e-06 M, concentration(Adriamycin) 0.00025 M, concentration(unknown compound) 0.6 mg/ml, concentration(NADPH) 0.002 M
Homo sapiens: carbonyl reductase (NADPH) (EC 1.1.1.184), CBR1 (P16152). Source: Inhibition of polymorphic human carbonyl reductase 1 (CBR1) by the cardioprotectant flavonoid 7-monohydroxyethyl rutoside (monoHER) (PMID 18449627).
  - forward direction; tissue liver; inhibited by 7-Monohydroxyethylrutoside
  - forward direction; tissue liver; inhibited by 5,7,2-Trihydroxyethylrutoside
  - forward direction; tissue liver; inhibited by Quercetin
Homo sapiens: carbonyl reductase (NADPH) (EC 1.1.1.184), CBR1 (P16152). Source: Carbonyl reductase 1 is a predominant doxorubicin reductase in the human liver (PMID 18635746).
  - forward direction; rate law Michaelis-Menten; recombinant; pH 7.4, 37 °C; concentration(NADPH) 0.002 M, Km(Adriamycin) 0.000167 M, Vmax/Km(Adriamycin) 0.00205 l g^-1 s^-1, concentration(Adriamycin) 1e-06 to 0.00025 M, kcat/Km(Adriamycin) 62.07 M^-1 s^-1, Vmax 3.433e-07 mol s^-1 g^-1, kcat 0.01033 s^-1
  - forward direction; inhibited by 4-Amino-1-tert-butyl-3-(2-hydroxyphenyl)-1H-pyrazolo[3,4-d]pyrimidine; rate law Inhibition; recombinant; pH 7.4, 37 °C; concentration(unknown compound) 0.05 mg/ml, concentration(Adriamycin) 0.00025 M, concentration(NADPH) 0.002 M, Ki(4-Amino-1-tert-butyl-3-(2-hydroxyphenyl)-1H-pyrazolo[3,4-d]pyrimidine) 1.05e-05 M
Homo sapiens: carbonyl reductase (NADPH) (EC 1.1.1.184), CBR1 (P16152). Source: Two nonsynonymous single nucleotide polymorphisms of human carbonyl reductase 1 demonstrate reduced in vitro metabolism of daunorubicin and doxorubicin (PMID 19204081).
  - forward direction; rate law Michaelis-Menten; recombinant; pH 7.4, 37 °C; concentration(Adriamycin) 0 to 0.0004 M, Vmax 6.067e-06 ± 6.167e-07 mol s^-1 g^-1, concentration(NADPH) 0.001 M, kcat/Km(Adriamycin) 720 M^-1 s^-1, kcat 0.21 s^-1, Km(Adriamycin) 0.000287 ± 5.7e-05 M
  - forward direction
Homo sapiens: alcohol dehydrogenase (NADP+) (EC 1.1.1.2), AKR1A1 (P14550). Source: Carbonyl reductase 1 is a predominant doxorubicin reductase in the human liver (PMID 18635746).
  - forward direction; rate law Michaelis-Menten; recombinant; pH 7.4, 37 °C; kcat/Km(Adriamycin) 2.8 M^-1 s^-1, Vmax/Km(Adriamycin) 6.667e-05 l g^-1 s^-1, kcat 0.0006667 s^-1, concentration(Adriamycin) 1e-06 to 0.00025 M, Vmax 1.833e-08 mol s^-1 g^-1, Km(Adriamycin) 0.000247 M, concentration(NADPH) 0.002 M

Reaction: H+ + NADPH + Adriamycin <-> NADP+ + Doxorubicinol (SABIO-RK)